Trpc4ap (MGI:MGI:1930751)
GO-CAM causal activity model. Organism: Mus musculus.

Annotated activities:
- Trpc4ap acts causally upstream of or within hair follicle maturation [PMID 25340873]